A human gene variant entry

Variations:
- mutations; OmimVar: 603072

Networks:
- Regulation of kinetochore-microtubule interactions (nt06515)

Diseases:
- Colorectal cancer (H00020)

The variant described above: AURKA mutation
KEGG variant 6790v1, Homo sapiens
Type: Loss of function
Gene: AURKA  aurora kinase A isoform 1

References:
- Ewart-Toland A et al. Identification of Stk6/STK15 as a candidate low-penetrance tumor-susceptibility gene in mouse and human. Nat Genet 34:403-12 (2003) doi:10.1038/ng1220
- Yan M et al. Aurora-A Kinase: A Potent Oncogene and Target for Cancer Therapy. Med Res Rev 36:1036-1079 (2016) doi:10.1002/med.21399
- Naso FD et al. Nuclear localisation of Aurora-A: its regulation and significance for Aurora-A functions in cancer. Oncogene 40:3917-3928 (2021) doi:10.1038/s41388-021-01766-w
